RHEA:14869: an N-acetyl-alpha-D-galactosaminyl-(1->3)-[alpha-L-fucosyl-(1->2)]-beta-D-galactosyl derivative + H2O = an alpha-D-galactosaminyl-(1->3)-[alpha-L-fucosyl-(1->2)]-beta-D-galactosyl derivative + acetate

Left side:
- an N-acetyl-alpha-D-galactosaminyl-(1->3)-[alpha-L-fucosyl-(1->2)]-beta-D-galactosyl derivative [N-acetyl-α-D-galactosaminyl-(1→3)-[α-L-fucosyl-(1→2)]-β-D-galactose derivative]: CHEBI:140559; formula C20H34NO15R, charge 0; SMILES *O[C@@H]1O[C@H](CO)[C@H](O)[C@H](O[C@H]2O[C@H](CO)[C@H](O)[C@H](O)[C@H]2NC(C)=O)[C@H]1O[C@@H]1O[C@@H](C)[C@@H](O)[C@@H](O)[C@@H]1O
- H2O [water]: CHEBI:15377; formula H2O, charge 0; SMILES O
Right side:
- an alpha-D-galactosaminyl-(1->3)-[alpha-L-fucosyl-(1->2)]-beta-D-galactosyl derivative [α-D-galactosaminyl-(1→3)-[α-L-fucosyl-(1→2)]-β-D-galactosyl derivative(1+)]: CHEBI:144802; formula C18H33NO14R, charge 1; SMILES *O[C@@H]1O[C@H](CO)[C@H](O)[C@H](O[C@H]2O[C@H](CO)[C@H](O)[C@H](O)[C@H]2[NH3+])[C@H]1O[C@@H]1O[C@@H](C)[C@@H](O)[C@@H](O)[C@@H]1O
- acetate: CHEBI:30089; formula C2H3O2, charge -1; SMILES CC(=O)[O-]
Reaction SMILES (left to right): *O[C@@H]1O[C@H](CO)[C@H](O)[C@H](O[C@H]2O[C@H](CO)[C@H](O)[C@H](O)[C@H]2NC(C)=O)[C@H]1O[C@@H]1O[C@@H](C)[C@@H](O)[C@@H](O)[C@@H]1O.[H]O[H]>>*O[C@@H]1O[C@H](CO)[C@H](O)[C@H](O[C@H]2O[C@H](CO)[C@H](O)[C@H](O)[C@H]2[NH3+])[C@H]1O[C@@H]1O[C@@H](C)[C@@H](O)[C@@H](O)[C@@H]1O.CC(=O)[O-]
Status: approved, chemically balanced.

Enzymes curated in Swiss-Prot (1 proteins, 1 organisms):
- Flavonifractor plautii (Fusobacterium plautii): A type blood N-acetyl-alpha-D-galactosamine deacetylase (P0DTR4; experimental; PMID:31182795)

Literature: PMID:31182795
